EC 2.7.11.1: non-specific serine/threonine protein kinase (BRENDA) (part 13 of 28)

Protein in Mus musculus: Limk1 (P53668) [Bernard 1994, Cheng 1995, Martindale 2000, Proschel 1995]; Pdpk1 (Q9Z2A0) [Dong 1999]; Sgk1 (Q9WVC6) [Leong 2003]; Akt3 (Q9WUA6) [Brodbeck 2001, Brodbeck 1999]; Rps6ka1 (P18653) [Alcorta 1989]; Akt1 (P31750) [Bellacosa 1993]; Dmpk (P54265) [Groenen 2000, Mahadevan 1993, Jansen 1993, Jansen 1992]; Akt2 (Q60823) [Altomare 1995, Li 2008, Kearney 2019]; Prkd1 (Q62101) [Matthews 1999, Valverde 1994]; Rps6ka2 (Q9WUT3) [Kispert 1999]; Rps6kb2 (Q9Z1M4) [Shima 1998]; Chek1 (O35280) [Sanchez 1997, Flaggs 1997]; Ulk1 (O70405) [Tomoda 1999, Yan 1998]; Cask (O70589) [Laverty 1998]; Hunk (O88866) [Gardner 2000, Korobko 1997]; Chek2 (Q9Z265) [Matsuoka 1998]; Dclk1 (Q9JLM8) [Burgess 1999]; Csnk1e (Q9JMK2) [Kusuda 1999]; Csnk2a2 (O54833) (alphaย-chain) [Orlandini 1998, Xu 1998]; Csnk2a1 (Q60737) [Seldin 1995]; Uhmk1 (P97343), Prp4k (Q61136), Tp53rkb (Q99PW4) [Kawai 2001]; Stk39 (Q9Z1W9) [Johnston 2000]; Pak1 (O88643), Pak3 (Q61036) [Burbelo 1999]; Pak3 (Q61036) [Bagrodia 1995]; Prp4k (Q61136) [Tate 1998, Gross 1997]; Uhmk1 (P97343) [Maucuer 1997, Maucuer 1995]; Hipk2 (Q9QZR5) [Wang 2001a, Wang 2000, Kim 1999, Kim 1998a]; Bub1 (O08901) [Taylor 1997, Pangilinan 1997]; Bub1b (Q9Z1S0) [Davenport 1999]; Stk16 (O88697) [Ohta 2000, Berson 1999, Stairs 1998, Ligos 1998, Kurioka 1998]; Cdc7 (Q9Z0H0) [Kim 1998b]; studied in [Wang 2001b, Bucko-Justyna 2005, Lambourne 2005, Cho 2007, Duffy 2009, Densham 2009, Cao 2010, Seong 2012, Shang 2010, Kim 2011, Millon-Fremillon 2013, Schael 2013a, Greer 2014a, Lv 2020, Eng 2017]; p70 ribosomal S6 kinase 1 S6K1 and its homologue ribosomal S6 kinase 2 S6K2 [Phin 2003]; at least 3 different isozymes PKNalpha/PKN-1/PAK-1, PKNbeta, and PRK2/PKNgamma/PAK-2 [Mukai 2003]; Tssk6 (Q925K9) [Spiridonov 2005]; Tssk4 (A3QQQ9), Tssk4 (A3QQR1), Tssk4 (A9P6P7), Tssk4 (A9P6P9) (Tssk4 (A3QQQ9): testis-specific serine/threonine protein kinase 5 variant alpha; alternatively spliced variant alpha of the testis-specific isozyme; Tssk4 (A3QQR1): testis-specific serine/threonine protein kinase 5 variant gamma; alternatively spliced variant gamma of the testis-specific isozyme; Tssk4 (A9P6P7): testis-specific serine/threonine protein kinase 5 variant beta; alternatively spliced variant beta of the testis-specific isozyme; Tssk4 (A9P6P9): testis-specific serine/threonine protein kinase 5 variant delta; alternatively spliced variant delta of the testis-specific isozyme) [Wei 2007]; Stk33 (Q924X7) [Brauksiepe 2008]; Mast3 (Q3U214), Mast2 (Q60592), Mast4 (Q811L6), Mast1 (Q9R1L5) [Garland 2008]
Protein in Mus musculus: Melk (Q61846) [Jung 2008]; P07564 [Mao 2008]; Tssk4 (A3QQQ9) (Tssk4 (A3QQQ9): isozyme Tssk4; isozyme Tssk4, is also named Tssk5) [Wei 2013]; Tssk4 (Q9D411) [Fu 2016a, Fu 2016b]; Csnk2a2 (O54833) [Schael 2013b]; Csnk1d (Q9DC28) [Greer 2014b]; Pim1 (P06803) [An 2013b]; Csnk1a1 (Q8BK63), Csnk1d (Q9DC28), Csnk1e (Q9JMK2) [Akizuki 2018]
Reaction and mechanism in Mus musculus: ATP + a [protein]-(L-serine/L-threonine) = ADP + a [protein]-(L-serine/L-threonine) phosphate (catalytic mechanism and regulation of PKN) [Mukai 2003]
Natural substrates and products in Mus musculus: Kiz-1 may play distinct roles in dividing cells and in differentiated neurons [Bernard 1994]; Williams syndrome is a complex neurodevelopmental disorder arising from a microdeletion at Chr band 7q11.23, which results in a hemizygous condition for a number of genes, LIMK1, WBSCR1, and RFC2 [Martindale 2000]; ATP + protein -> ADP + protein tyrosine phosphate (GST-Limk1-fusion protein can autophosphorylate on serine, tyrosine and threonine residues in vitro) [Proschel 1995]; ATP + protein kinase Czeta -> ADP + phosphorylated protein kinase Czeta (phosphorylation and activation of protein kinase Czeta) [Dong 1999]; induction of enzymatically active Sgk functions as a key cell survival component in response to different environmental stress stimuli [Leong 2003]; Akt2 expression is activated during cellular differentiation and suggest that it functions in the signaling pathways of some adult tissues [Altomare 1995]; enzyme is important for cell growth [Shima 1998]; Chk1 acts as an integrator for Atm and Atr signals and may be involved in monitoring the processing of meiotic recombination CHK1 gene is a candidate tumor suppressor gene [Flaggs 1997]; Unc51.1 signals the program of gene expression leading to the formation of granule cell axons [Tomoda 1999]; the enzyme plays a role in development [Gardner 2000]; in response to DNA damage and DNA replicational stress, Chk1 and Chk2 may phosphorylate Cdc25C to prevent entry into mitosis [Matsuoka 1998]; unbalanced expression of CK2 catalytic subunit synergizes with Ha-ras in cell transformation [Orlandini 1998]; the casein kinase II gene can serve as an oncogene, and its dysregulated expression is capable of transforming lymphocytes in a two-step pathway with c-myc [Seldin 1995]; ATP + protein -> ADP + phosphoprotein (potentially important role in the control of the cellular architecture and/or signaling in the central nervous system) [Burbelo 1999]; ATP + SR protein -> ADP + ? (implication of KIS in the control of trafficking and/or splicing of RNAs probably through phosphorylation of associated factors) [Maucuer 1997]; ATP + SR protein -> ADP + ? [Wang 2001a]; ATP + SR protein -> ADP + ? (enzyme regulates the activation and adhesion of T cells. CD43 may mediate its biologic effects through activation of a kinase cascade, resulting in the regulation of cell growth) [Wang 2000]; ATP + SR protein -> ADP + ? (enzyme acts as a corepressors for homeodomain transcription factors) [Kim 1999]
Natural substrates and products in Mus musculus: ATP + a protein -> ADP + a phosphoprotein (kinetochore localization of murine Bub1 is required for normal mitotic timing and checkpoint response to spindle damage) [Taylor 1997]; ATP + a protein -> ADP + a phosphoprotein (the enzyme is required for function of the spindle assembly checkpoint) [Pangilinan 1997]; ATP + a protein -> ADP + a phosphoprotein (cell cycle-dependent expression, Bub1b has a putative destruction box that can target proteins for degradation by proteosomes during mitosis) [Davenport 1999]; ATP + protein -> ? (PKL12 may play a role in a very general cellular function, probably related with the secretory pathway) [Ligos 1998]; ATP + protein -> ? (EDPK plays a crucial role in intracellular signaling not only during mouse development but also in adult tissues) [Kurioka 1998]; ATP + a protein -> ADP + a phosphoprotein [Phin 2003]; mechanism of S6K2 regulation via phosphorylation and autoinhibition with T338 playing the key role, S6K2 is regulated in a mitogen-activated protein kinase/extracellular-signal-regulated kinase kinase MEK-dependent manner, overview [Phin 2003]; ATP + testis-specific serine-threonine kinase 3 -> ADP + phosphorylated testis-specific serine-threonine kinase 3 (substrate of phosphoinositide-dependent kinase-1 leading to activation) [Bucko-Justyna 2005]; regulation mechanism and biological function of PKN, PKNalpha is involved in insulin-induced actin cytoskeleton reorganization and cell adhesion, overview, isozyme PKNalpha is involved in glucose transport in 3T3/L1 cells [Mukai 2003]; ATP + [tau-protein] -> ADP + O-phospho-[tau-protein] (activity in organisms with mutated APP and tau, not in wild-type, overview) [Lambourne 2005]; naturally occurring V717I mutation of the amyloid precursor protein APP in a CT100 fragment of patients suffering Alzheimer's disease leads to augmented age-dependent tau phosphorylation, followed by increased activation status of mitogen-activated protein kinase family members, e.g. ERK1/2, p38, and c-Jun NH2-terminal kinase, compared to the wild-type organism, naturally occurring V337M mutation of tau protein of patients suffering Alzheimer's disease leads to age-dependent memory deficits [Lambourne 2005]; serine/threonine protein kinase SSTK is essential for male fertility, a DNA condensation defect in SSTK null mutants occurred in elongating spermatids at a step in spermiogenesis coincident with chromatin displacement of histones by transition proteins [Spiridonov 2005]
Natural substrates and products in Mus musculus: ATP + histone H3 -> ADP + phosphorylated histone H3 (RSK2 is a key regulator of histone H3 phosphorylation) [Cho 2007]; RSK2 is a critical serine/threonine kinase for the regulation of cell transformation, RSK is regulated by the tumor promoters epidermal growth factor EGF or 12-O-tetradecanoylphorbol-13-acetate, TPA, overview [Cho 2007]; phosphorylation on serine/threonine or tyrosine residues of target proteins is an essential and significant regulatory mechanism in signal transduction during many cellular and life processes, including spermatogenesis, oogenesis and fertilization, overview [Wei 2007]; ATP + c-Jun -> ADP + phosphorylated c-Jun [Densham 2009]; ATP + AMP-activated protein kinase -> ADP + phosphorylated AMP-activated protein kinase [Cao 2010]; ATP + Crem protein -> ADP + phosphorylated Crem protein (the enzyme phosphorylates Crem protein at Ser117) [Fu 2016a]; ATP + ICAP-1alpha protein -> ADP + phosphorylated ICAP-1alpha protein (phosphorylated at threonine 38) [Millon-Fremillon 2013]; ATP + PACSIN protein -> ADP + phosphorylated PACSIN protein (phosphorylation at Ser358) [Schael 2013a]; ATP + protein kinase C -> ADP + phosphorylated protein kinase C [Schael 2013a]; ATP + Rab8a protein -> ADP + phosphorylated Rab8a protein [Greer 2014a]; ATP + Cre-responsive element modulator; comment, then products: Tssk-4 phosphorylates Cre-responsive element modulator, Crem, at Ser117 ADP + phospho-Crem [Fu 2016b]; ATP + PACSIN 1 protein -> ADP + phospho-PACSIN 1 protein (i.e. casein kinase 2 substrate in neurons 1 protein, casein kinase 2 phosphorylates PACSIN 1 at Ser358, no activity with PACSIN1 mutant S358A. Ser358 is located within the unstructured linker sequence connecting the N-terminal F-BAR domain with the C-terminal SH3 domain) [Schael 2013b]; ATP + protein kinase C -> ADP + phospho-protein kinase C [Schael 2013b]; dynamin is not phosphorylated in the cytosol, and SNAP-47 is not phosphorylated at all [Schael 2013b]; ATP + AKAP450 -> ADP + phospho-AKAP450 [Greer 2014b]; ATP + myosin light chain -> ADP + phosphorylated myosin light chain (the enzyme (ROCK1) is a key regulator of actin cytoskeleton and cell polarity. ROCK1 directly induces the phosphorylation of myosin light chains (MLC) or inactivates the phosphorylated myosin phosphatase-binding subunit (MYPT), thereby directly or indirectly increases MLC phosphorylation) [Lv 2020]; ATP + PER2 protein -> ADP + phosphorylated PER2 protein (S659A mutation sensitizes PER2 to CK1delta mediated degradation) [Eng 2017]
Substrates and products in Mus musculus: ATP + protein -> ADP + phosphoprotein (autophosphorylation) [Matthews 1999, Bagrodia 1995, Maucuer 1997]; ATP + protein -> ADP + phosphoprotein (Ser916 is an in vivo autophosphorylation site) [Matthews 1999]; ATP + protein -> ADP + phosphoprotein (autophosphorylated in vitro in its PS domain) [Yan 1998]; ATP + Cdc25C -> ADP + phosphorylated Cdc25C (phosphorylated Cdc25C on Ser216) [Matsuoka 1998]; casein + ATP -> phosphorylated casein + ADP [Orlandini 1998, Seldin 1995]; ATP + myelin basic protein kinase -> ADP + phosphorylated myelin basic protein kinase [Bagrodia 1995]; ATP + SF2/ASF -> ADP + phosphorylated SF2/ASF (SF2/ASF is a human SR splicing factor, phosphorylation in the RS domain) [Gross 1997]; ATP + stathmin -> ADP + phosphorylated stathmin (phosphorylates on Ser) [Maucuer 1997]; ATP + protein -> ADP + phosphoprotein (Ser/Thr kinase) [Maucuer 1995]; ATP + protein -> ADP + a phosphoprotein [Ohta 2000, Berson 1999, Stairs 1998, Ligos 1998, Kurioka 1998]; ATP + a protein -> ADP + a phosphoprotein [Wang 2001b]; ATP + casein -> ADP + phosphorylated casein (substrate of TSSK3) [Bucko-Justyna 2005]; ATP + histone H1 -> ADP + phosphorylated histone H1 (substrate of TSSK3) [Bucko-Justyna 2005]; ATP + myelin basic protein -> ADP + phosphorylated myelin basic protein (substrate of TSSK3) [Bucko-Justyna 2005]; ATP + RRSSSY -> ADP + RRSS-phosphoS-Y (peptide substrate of TSSK3 consisting of the consensus sequence) [Bucko-Justyna 2005]; ATP + testis-specific serine-threonine kinase 3 -> ADP + phosphorylated testis-specific serine-threonine kinase 3 (substrate of recombinant Myc-tagged catalytic subunit of PDK1 leading to activation) [Bucko-Justyna 2005]; TSSK3 performs autophosphorylation [Bucko-Justyna 2005]; enzyme performs autophosphorylation, PKN binds several associated proteins via its ACC domain, i.e. RhoA, a small GTPase, which binds to the ACC domain of PKNalpha forming a catalytic active site [Mukai 2003]; ATP + [tau-protein] -> ADP + O-phospho-[tau-protein] [Lambourne 2005]; GSK-3alphabeta catalyzes tau phosphorylation in brain, but phosphorylation of glycogen synthase and other proteins, EC 2.7.11.1, in different tissues [Lambourne 2005]; ATP + histone H1 -> ADP + phosphorylated histone H1 (substrate from calf, substrate of SSTK) [Spiridonov 2005]; ATP + histone H2A -> ADP + phosphorylated histone H2A (recombinant human substrate, substrate of SSTK) [Spiridonov 2005]; ATP + histone H2AX -> ADP + phosphorylated histone H2AX (recombinant human substrate, substrate of SSTK) [Spiridonov 2005]
Substrates and products in Mus musculus: ATP + histone H2B -> ADP + phosphorylated histone H2B (recombinant human substrate, substrate of SSTK) [Spiridonov 2005]; ATP + histone H4 -> ADP + phosphorylated histone H4 (recombinant substrate from Xenopus laevis, substrate of SSTK) [Spiridonov 2005]; ATP + myelin basic protein -> ADP + phosphorylated myelin basic protein [Spiridonov 2005, Wei 2007, Kim 2011]; substrate specificity with diverse peptide substrates, overview, SSTK forms stable complexes with heat shock signal proteins HSP90-1beta, HSC70, and HSP70-1, which seems to be necessary for activity [Spiridonov 2005]; ATP + GST-CREB2 protein -> ADP + phosphorylated GST-CREB2 protein [Cho 2007]; ATP + GST-NFAT3D4-261-365 -> ADP + phosphorylated GST-NFAT3D4-261-365 [Cho 2007]; ATP + histone H3 -> ADP + phosphorylated histone H3 [Cho 2007]; ATP + Trx-His-S-CREB protein -> ADP + phosphorylated Trx-His-S-CREB protein (i.e. thioredoxin fusion cAMP responsive element binding protein, phosphorylation at Ser133) [Wei 2007]; only splicing variant TSSK5alpha exhibits kinase activity [Wei 2007]; splicing variant TSSK5beta is inactive [Wei 2007]; splicing variant TSSK5delta is inactive [Wei 2007]; splicing variant TSSK5gamma is inactive [Wei 2007]; ATP + vimentin -> ADP + phosphorylated vimentin (kinase assays demonstrate that Stk33 is able to specifically phosphorylate the non-alpha-helical amino-terminal domain of vimentin in vitro) [Brauksiepe 2008]; ATP + apoptosis signal-regulating kinase 1 -> ADP + phosphorylated-apoptosis signal-regulating kinase 1 (MPK28 stimulates APK1 activity by Thr838 phosphorylation) [Jung 2008]; ATP + protein p21 -> ADP + phosphoprotein p21 (threonine 57, threonine 145, serine 98, serine 130, and serine 146 are phosphorylated by JNK, JNK mediates stabilization of protein p21 via the phosphorylation of threonine 57) [Densham 2009]; ATP + p53 protein -> ADP + phosphorylated p53 protein (at Ser15) [Seong 2012]; the enzyme performs autophosphorylation [Seong 2012]; TPL2 inhibitor suppresses MEK/ERK/p90RSK, MKK4/JNK/c-Jun, and Akt/p70S6K, whereas the phosphorylation of p38 is unchanged [Kim 2011]; Tssk4 has autophosphorylation activity and self-association character in vitro. Autophosphorylation of Tssk4 at Thr197 in the T-loop region is essential to its kinase activity [Wei 2013]; ATP + Cre-responsive element modulator Tssk-4 phosphorylates Cre-responsive element modulator, Crem, at Ser117; products: ADP + phospho-Crem [Fu 2016b]; ATP + Cre-responsive element modulator Tssk-4 phosphorylates Cre-responsive element modulator, Crem, at Ser117, Crem-S117A mutant is no substrate; products: ADP + phospho-Crem [Fu 2016b]
Substrates and products in Mus musculus: ATP + AKAP450 -> ADP + phospho-AKAP450 (wild-type substrate and GFP-tagged AKAP450 fragment containing the CK1delta-binding site) [Greer 2014b]; ATP + myosin light chain -> ADP + phosphorylated myosin light chain [Lv 2020]; ATP + PER2 protein -> ADP + phosphorylated PER2 protein (the enzyme phosphorylates PER2 in two sites, the FASP site and the beta-TrCP site) [Eng 2017]
Cofactors in Mus musculus: 3-phosphoinositide (enzyme is dependent on) [Dong 1999]; ATP [Phin 2003, Mukai 2003, Lambourne 2005, Spiridonov 2005, Cho 2007, Wei 2007, Cao 2010, Seong 2012, Fu 2016b, Schael 2013b, Greer 2014b]; ATP (dependent on, cannot be substituted by other nucleotide triphosphates like CTP or GTP) [Bucko-Justyna 2005]; ATP (the ATP binding site of TPL2 is located between the N-lobe and C-lobe of the kinase domain) [Kim 2011]; Calmodulin [Millon-Fremillon 2013]
Metals and ions in Mus musculus: Mg2+ [Phin 2003, Bucko-Justyna 2005, Lambourne 2005, Cho 2007, Wei 2007]; Mn2+ (preferred cation, optimal at 10 mM) [Bucko-Justyna 2005]; divalent cations are required for activity [Bucko-Justyna 2005]; Ca2+ (dependent on) [Millon-Fremillon 2013]; Mg2+ (required) [Schael 2013b, Greer 2014b]

References:
[Bernard 1994] Bernard, O.; Ganiatsas, S.; Kannourakis, G.; Dringen, R. Kiz-1, a protein with LIM zinc finger and kinase domains, is expressed mainly in neurons (1994), Cell Growth Differ., 5, 1159-1171.
[Cheng 1995] Cheng, A.K.; Robertson, E.J. The murine LIM-kinase gene (limk) encodes a novel serine threonine kinase expressed predominantly in trophoblast giant cells and the developing nervous system (1995), Mech. Dev., 52, 187-197.
[Martindale 2000] Martindale, D.W.; Wilson, M.D.; Wang, D.; Burke, R.D.; Chen, X.; Duronio, V.; Koop, B.F. Comparative genomic sequence analysis of the Williams syndrome region (LIMK1-RFC2) of human chromosome 7q11.23 (2000), Mamm. Genome, 11, 890-898.
[Proschel 1995] Proschel, C.; Blouin, M.J.; Gutowski, N.J.; Ludwig, R.; Noble, M. Limk1 is predominantly expressed in neural tissues and phosphorylates serine, threonine and tyrosine residues in vitro (1995), Oncogene, 11, 1271-1281.
[Dong 1999] Dong, L.Q.; Zhang, R.B.; Langlais, P.; He, H.; Clark, M.; Zhu, L.; Liu, F. Primary structure, tissue distribution, and expression of mouse phosphoinositide-dependent protein kinase-1, a protein kinase that phosphorylates and activates protein kinase Czeta (1999), J. Biol. Chem., 274, 8117-8122.
[Leong 2003] Leong, M.L.; Maiyar, A.C.; Kim, B.; O'Keeffe, B.A.; Firestone, G.L. Expression of the serum- and glucocorticoid-inducible protein kinase, Sgk, is a cell survival response to multiple types of environmental stress stimuli in mammary epithelial cells (2003), J. Biol. Chem., 278, 5871-5882.
[Brodbeck 2001] Brodbeck, D.; Hill, M.M.; Hemmings, B.A. Two splice variants of protein kinase B gamma have different regulatory capacity depending on the presence or absence of the regulatory phosphorylation site serine 472 in the carboxyl-terminal hydrophobic domain (2001), J. Biol. Chem., 276, 29550-29558.
[Brodbeck 1999] Brodbeck, D.; Cron, P.; Hemmings, B.A. A human protein kinase Bgamma with regulatory phosphorylation sites in the activation loop and in the C-terminal hydrophobic domain (1999), J. Biol. Chem., 274, 9133-9136.
[Alcorta 1989] Alcorta, D.A.; Crews, C.M.; Sweet, L.J.; Bankston, L.; Jones, S.W.; Erikson, R.L. Sequence and expression of chicken and mouse rsk: homologs of Xenopus laevis ribosomal S6 kinase (1989), Mol. Cell. Biol., 9, 3850-3859.
[Bellacosa 1993] Bellacosa, A.; Franke, T.F.; Gonzalez-Portal, M.E.; Datta, K.; Taguchi, T.; Gardner, J.; Cheng, J.Q.; Testa, J.R.; Tsichlis, P.N. Structure, expression and chromosomal mapping of c-akt: relationship to v-akt and its implications (1993), Oncogene, 8, 745-754.
[Groenen 2000] Groenen, P.J.; Wansink, D.G.; Coerwinkel, M.; van den Broek, W.; Jansen, G.; Wieringa, B. Constitutive and regulated modes of splicing produce six major myotonic dystrophy protein kinase (DMPK) isoforms with distinct properties (2000), Hum. Mol. Genet., 9, 605-616.
[Mahadevan 1993] Mahadevan, M.S.; Amemiya, C.; Jansen, G.; Sabourin, L.; Baird, S.; Neville, C.E.; Wormskamp, N.; Segers, B.; Batzer, M.; Lamerdin, J.; et al. Structure and genomic sequence of the myotonic dystrophy (DM kinase) gene (1993), Hum. Mol. Genet., 2, 299-304.
[Jansen 1993] Jansen, G.; Bartolomei, M.; Kalscheuer, V.; Merkx, G.; Wormskamp, N.; Mariman, E.; Smeets, D.; Ropers, H.H.; Wieringa, B. No imprinting involved in the expression of DM-kinase mRNAs in mouse and human tissues (1993), Hum. Mol. Genet., 2, 1221-1227.
[Jansen 1992] Jansen, G.; Mahadevan, M.; Amemiya, C.; Wormskamp, N.; Segers, B.; Hendriks, W.; O'Hoy, K.; Baird, S.; Sabourin, L.; Lennon, G.; et al. Characterization of the myotonic dystrophy region predicts multiple protein isoform-encoding mRNAs (1992), Nat. Genet., 1, 261-266.
[Altomare 1995] Altomare, D.A.; Guo, K.; Cheng, J.Q.; Sonoda, G.; Walsh, K.; Testa, J.R. Cloning, chromosomal localization and expression analysis of the mouse Akt2 oncogene (1995), Oncogene, 11, 1055-1060.
[Matthews 1999] Matthews, S.A.; Rozengurt, E.; Cantrell, D. Characterization of serine 916 as an in vivo autophosphorylation site for protein kinase D/Protein kinase Cmu (1999), J. Biol. Chem., 274, 26543-26549.
[Valverde 1994] Valverde, A.M.; Sinnett-Smith, J.; Van Lint, J.; Rozengurt, E. Molecular cloning and characterization of protein kinase D: a target for diacylglycerol and phorbol esters with a distinctive catalytic domain (1994), Proc. Natl. Acad. Sci. USA, 91, 8572-8576.
[Kispert 1999] Kispert, A.; Stoger, R.J.; Caparros, M.; Herrmann, B.G. The mouse Rsk3 gene maps to the Leh66 elements carrying the t-complex responder Tcr (1999), Mamm. Genome, 10, 794-802.
[Shima 1998] Shima, H.; Pende, M.; Chen, Y.; Fumagalli, S.; Thomas, G.; Kozma, S.C. Disruption of the p70(s6k)/p85(s6k) gene reveals a small mouse phenotype and a new functional S6 kinase (1998), EMBO J., 17, 6649-6659.
[Sanchez 1997] Sanchez, Y.; Wong, C.; Thoma, R.S.; Richman, R.; Wu, Z.; Piwnica-Worms, H.; Elledge, S.J. Conservation of the Chk1 checkpoint pathway in mammals: linkage of DNA damage to Cdk regulation through Cdc25 (1997), Science, 277, 1497-1501.
[Flaggs 1997] Flaggs, G.; Plug, A.W.; Dunks, K.M.; Mundt, K.E.; Ford, J.C.; Quiggle, M.R.; Taylor, E.M.; Westphal, C.H.; Ashley, T.; Hoekstra, M.F.; Carr, A.M. Atm-dependent interactions of a mammalian chk1 homolog with meiotic chromosomes (1997), Curr. Biol., 7, 977-986.
[Tomoda 1999] Tomoda, T.; Bhatt, R.S.; Kuroyanagi, H.; Shirasawa, T.; Hatten, M.E. A mouse serine/threonine kinase homologous to C. elegans UNC51 functions in parallel fiber formation of cerebellar granule neurons (1999), Neuron, 24, 833-846.
[Yan 1998] Yan, J.; Kuroyanagi, H.; Kuroiwa, A.; Matsuda, Y.; Tokumitsu, H.; Tomoda, T.; Shirasawa, T.; Muramatsu, M. Identification of mouse ULK1, a novel protein kinase structurally related to C. elegans UNC-51 (1998), Biochem. Biophys. Res. Commun., 246, 222-227.
[Laverty 1998] Laverty, H.G.; Wilson, J.B. Murine CASK is disrupted in a sex-linked cleft palate mouse mutant (1998), Genomics, 53, 29-41.
[Gardner 2000] Gardner, H.P.; Wertheim, G.B.; Ha, S.I.; Copeland, N.G.; Gilbert, D.J.; Jenkins, N.A.; Marquis, S.T.; Chodosh, L.A. Cloning and characterization of Hunk, a novel mammalian SNF1-related protein kinase (2000), Genomics, 63, 46-59.
[Korobko 1997] Korobko, I.V.; Kabishev, A.A.; Kiselev, S.L. Identification of the new protein kinase specifically transcribed in mouse tumors with high metastatic potential (1997), Dokl. Akad. Nauk, 354, 554-556.
[Matsuoka 1998] Matsuoka, S.; Huang, M.; Elledge, S.J. Linkage of ATM to cell cycle regulation by the Chk2 protein kinase (1998), Science, 282, 1893-1897.
[Burgess 1999] Burgess, H.A.; Martinez, S.; Reiner, O. KIAA0369, doublecortin-like kinase, is expressed during brain development (1999), J. Neurosci. Res., 58, 567-575.
[Kusuda 1999] Kusuda, J.; Hirai, M.; Tanuma, R.; Hashimoto, K. cDNA cloning and chromosome mapping of the mouse casein kinase I epsilon gene (Csnk1e) (1999), Cytogenet. Cell Genet., 87, 99-101.
[Orlandini 1998] Orlandini, M.; Semplici, F.; Ferruzzi, R.; Meggio, F.; Pinna, L.A.; Oliviero, S. Protein kinase CK2alpha' is induced by serum as a delayed early gene and cooperates with Ha-ras in fibroblast transformation (1998), J. Biol. Chem., 273, 21291-21297.
[Seldin 1995] Seldin, D.C.; Leder, P. Casein kinase II alpha transgene-induced murine lymphoma: relation to theileriosis in cattle (1995), Science, 267, 894-897.
[Xu 1998] Xu, X.; Rich, E.S., Jr.; Seldin, D.C. Murine protein kinase CK2 alpha: cDNA and genomic cloning and chromosomal mapping (1998), Genomics, 48, 79-86.
[Kawai 2001] Kawai, J.; Shinagawa, A.; Shibata, K.; Yoshino, M.; Itoh, M.; et al. Functional annotation of a full-length mouse cDNA collection (2001), Nature, 409, 685-690.
[Johnston 2000] Johnston, A.M.; Naselli, G.; Gonez, L.J.; Martin, R.M.; Harrison, L.C.; DeAizpurua, H.J. SPAK, a STE20/SPS1-related kinase that activates the p38 pathway (2000), Oncogene, 19, 4290-4297.
[Burbelo 1999] Burbelo, P.D.; Kozak, C.A.; Finegold, A.A.; Hall, A.; Pirone, D.M. Cloning, central nervous system expression and chromosomal mapping of the mouse PAK-1 and PAK-3 genes (1999), Gene, 232, 209-215.
[Bagrodia 1995] Bagrodia, S.; Taylor, S.J.; Creasy, C.L.; Chernoff, J.; Cerione, R.A. Identification of a mouse p21Cdc42/Rac activated kinase (1995), J. Biol. Chem., 270, 22731-22737.
[Tate 1998] Tate, P.; Lee, M.; Tweedie, S.; Skarnes, W.C.; Bickmore, W.A. Capturing novel mouse genes encoding chromosomal and other nuclear proteins (1998), J. Cell Sci., 111, 2575-2585.
[Gross 1997] Gross, T.; Lutzelberger, M.; Weigmann, H.; Klingenhoff, A.; Shenoy, S.; Kaufer, N.F. Functional analysis of the fission yeast Prp4 protein kinase involved in pre-mRNA splicing and isolation of a putative mammalian homologue (1997), Nucleic Acids Res., 25, 1028-1035.
[Maucuer 1997] Maucuer, A.; Ozon, S.; Manceau, V.; Gavet, O.; Lawler, S.; Curmi, P.; Sobel, A. KIS is a protein kinase with an RNA recognition motif (1997), J. Biol. Chem., 272, 23151-23156.
[Maucuer 1995] Maucuer, A.; Camonis, J.H.; Sobel, A. Stathmin interaction with a putative kinase and coiled-coil-forming protein domains (1995), Proc. Natl. Acad. Sci. USA, 92, 3100-3104.
[Wang 2001a] Wang, Y.; Hofmann, T.G.; Runkel, L.; Haaf, T.; Schaller, H.; Debatin, K.; Hug, H. Isolation and characterization of cDNAs for the protein kinase HIPK2 (2001), Biochim. Biophys. Acta, 1518, 168-172.
[Wang 2000] Wang, W.; Link, V.; Green, J.M. Identification and cloning of a CD43-associated serine/threonine kinase (2000), Cell. Immunol., 205, 34-39.
[Kim 1999] Kim, Y.H.; Choi, C.Y.; Kim, Y. Covalent modification of the homeodomain-interacting protein kinase 2 (HIPK2) by the ubiquitin-like protein SUMO-1 (1999), Proc. Natl. Acad. Sci. USA, 96, 12350-12355.
[Kim 1998a] Kim, Y.H.; Choi, C.Y.; Lee, S.J.; Conti, M.A.; Kim, Y. Homeodomain-interacting protein kinases, a novel family of co-repressors for homeodomain transcription factors (1998), J. Biol. Chem., 273, 25875-25879.
[Taylor 1997] Taylor, S.S.; McKeon, F. Kinetochore localization of murine Bub1 is required for normal mitotic timing and checkpoint response to spindle damage (1997), Cell, 89, 727-735.
[Pangilinan 1997] Pangilinan, F.; Li, Q.; Weaver, T.; Lewis, B.C.; Dang, C.V.; Spencer, F. Mammalian BUB1 protein kinases: map positions and in vivo expression (1997), Genomics, 46, 379-388.
[Davenport 1999] Davenport, J.W.; Fernandes, E.R.; Harris, L.D.; Neale, G.A.; Goorha, R. The mouse mitotic checkpoint gene bub1b, a novel bub1 family member, is expressed in a cell cycle-dependent manner (1999), Genomics, 55, 113-117.
[Ohta 2000] Ohta, S.; Takeuchi, M.; Deguchi, M.; Tsuji, T.; Gahara, Y.; Nagata, K. A novel transcriptional factor with Ser/Thr kinase activity involved in the transforming growth factor (TGF)-beta signalling pathway (2000), Biochem. J., 350, 395-404.
[Berson 1999] Berson, A.E.; Young, C.; Morrison, S.L.; Fujii, G.H.; Sheung, J.; Wu, B.; Bolen, J.B.; Burkhardt, A.L. Identification and characterization of a myristylated and palmitylated serine/threonine protein kinase (1999), Biochem. Biophys. Res. Commun., 259, 533-538.
[Stairs 1998] Stairs, D.B.; Perry Gardner, H.; Ha, S.I.; Copeland, N.G.; Gilbert, D.J.; Jenkins, N.A.; Chodosh, L.A. Cloning and characterization of Krct, a member of a novel subfamily of serine/threonine kinases (1998), Hum. Mol. Genet., 7, 2157-2166.
[Ligos 1998] Ligos, J.M.; Gerwin, N.; Fernandez, P.; Gutierrez-Ramos, J.C.; Bernad, A. Cloning, expression analysis, and functional characterization of PKL12, a member of a new subfamily of ser/thr kinases (1998), Biochem. Biophys. Res. Commun., 249, 380-384.
[Kurioka 1998] Kurioka, K.; Nakagawa, K.; Denda, K.; Miyazawa, K.; Kitamura, N. Molecular cloning and characterization of a novel protein serine/threonine kinase highly expressed in mouse embryo (1998), Biochim. Biophys. Acta, 1443, 275-284.
[Kim 1998b] Kim, J.M.; Sato, N.; Yamada, M.; Arai, K.; Masai, H. Growth regulation of the expression of mouse cDNA and gene encoding a serine/threonine kinase related to Saccharomyces cerevisiae CDC7 essential for G1/S transition. Structure, chromosomal localization, and expression of mouse gene for S. cerevisiae Cdc7-related kinase (1998), J. Biol. Chem., 273, 23248-23257.
[Wang 2001b] Wang, P.J.; McCarrey, J.R.; Yang, F.; Page, D.C. An abundance of X-linked genes expressed in spermatogonia (2001), Nat. Genet., 27, 422-426.
[Phin 2003] Phin, S.; Kupferwasser, D.; Lam, J.; Lee-Fruman, K.K. Mutational analysis of ribosomal S6 kinase 2 shows differential regulation of its kinase activity from that of ribosomal S6 kinase 1 (2003), Biochem. J., 373, 583-591.
[Bucko-Justyna 2005] Bucko-Justyna, M.; Lipinski, L.; Burgering, B.M.; Trzeciak, L. Characterization of testis-specific serine-threonine kinase 3 and its activation by phosphoinositide-dependent kinase-1-dependent signalling (2005), FEBS J., 272, 6310-6323.
[Mukai 2003] Mukai, H. The structure and function of PKN, a protein kinase having a catalytic domain homologous to that of PKC (2003), J. Biochem., 133, 17-27.
[Lambourne 2005] Lambourne, S.L.; Sellers, L.A.; Bush, T.G.; Choudhury, S.K.; Emson, P.C.; Suh, Y.H.; Wilkinson, L.S. Increased tau phosphorylation on mitogen-activated protein kinase consensus sites and cognitive decline in transgenic models for Alzheimer's disease and FTDP-17: evidence for distinct molecular processes underlying tau abnormalities (2005), Mol. Cell. Biol., 25, 278-293.
[Spiridonov 2005] Spiridonov, N.A.; Wong, L.; Zerfas, P.M.; Starost, M.F.; Pack, S.D.; Paweletz, C.P.; Johnson, G.R. Identification and characterization of SSTK, a serine/threonine protein kinase essential for male fertility (2005), Mol. Cell. Biol., 25, 4250-4261.
[Cho 2007] Cho, Y.Y.; Yao, K.; Kim, H.G.; Kang, B.S.; Zheng, D.; Bode, A.M.; Dong, Z. Ribosomal S6 kinase 2 is a key regulator in tumor promoter induced cell transformation (2007), Cancer Res., 67, 8104-8112.
[Wei 2007] Wei, Y.; Fu, G.; Hu, H.; Lin, G.; Yang, J.; Guo, J.; Zhu, Q.; Yu, L. Isolation and characterization of mouse testis specific serine/threonine kinase 5 possessing four alternatively spliced variants (2007), J. Biochem. Mol. Biol., 40, 749-756.
[Brauksiepe 2008] Brauksiepe, B.; Mujica, A.O.; Herrmann, H.; Schmidt, E.R. The Serine/threonine kinase Stk33 exhibits autophosphorylation and phosphorylates the intermediate filament protein Vimentin (2008), BMC Biochem., 9, 25.
[Garland 2008] Garland, P.; Quraishe, S.; French, P.; OConnor, V. Expression of the MAST family of serine/threonine kinases (2008), Brain Res., 1195, 12-19.
[Li 2008] Li, L.F.; Liao, S.K.; Huang, C.C.; Hung, M.J.; Quinn, D.A. Serine/threonine kinase-protein kinase B and extracellular signal-regulated kinase regulate ventilator-induced pulmonary fibrosis after bleomycin-induced acute lung injury: a prospective, controlled animal experiment (2008), Crit. Care, 12, R103.
[Jung 2008] Jung, H.; Seong, H.A.; Ha, H. Murine protein serine/threonine kinase 38 activates apoptosis signal-regulating kinase 1 via Thr838 phosphorylation (2008), J. Biol. Chem., 283, 34541-34553.
[Mao 2008] Mao, K.; Kobayashi, S.; Jaffer, Z.M.; Huang, Y.; Volden, P.; Chernoff, J.; Liang, Q. Regulation of Akt/PKB activity by P21-activated kinase in cardiomyocytes (2008), J. Mol. Cell. Cardiol., 44, 429-434.
[Duffy 2009] Duffy, P.; Schmandke, A.; Schmandke, A.; Sigworth, J.; Narumiya, S.; Cafferty, W.B.; Strittmatter, S.M. Rho-associated kinase II (ROCKII) limits axonal growth after trauma within the adult mouse spinal cord (2009), J. Neurosci., 29, 15266-15276.
[Densham 2009] Densham, R.M.; ONeill, E.; Munro, J.; Koenig, I.; Anderson, K.; Kolch, W.; Olson, M.F. MST kinases monitor actin cytoskeletal integrity and signal via c-Jun N-terminal kinase stress-activated kinase to regulate p21Waf1/Cip1 stability (2009), Mol. Cell. Biol., 29, 6380-6390.
[Cao 2010] Cao, Y.; Li, H.; Liu, H.; Zheng, C.; Ji, H.; Liu, X. The serine/threonine kinase LKB1 controls thymocyte survival through regulation of AMPK activation and Bcl-XL expression (2010), Cell Res., 20, 99-108.
[Seong 2012] Seong, H.; Ha, H. Murine protein serine-threonine kinase 38 activates p53 function through Ser 15 phosphorylation (2012), J. Biol. Chem., 287, 20797-20810.
[Shang 2010] Shang, P.; Baarends, W.; Hoogerbrugge, J.; Ooms, M.; Van Cappellen, W.; De Jong, A.; Dohle, G.; Van Eenennaam, H.; Gossen, J.; Grootegoed, J. Functional transformation of the chromatoid body in mouse spermatids requires testis-specific serine/threonine kinases (2010), J. Cell Sci., 123, 331-339.
[Kim 2011] Kim, J.; Son, J.; Jang, Y.; Lee, D.; Kang, N.; Jung, S.; Heo, Y.; Lee, K.; Lee, H. Luteolin, a novel natural inhibitor of tumor progression locus 2 serine/threonine kinase, inhibits tumor necrosis factor-alpha-induced cyclooxygenase-2 expression in JB6 mouse epidermis cells (2011), J. Pharmacol. Exp. Ther., 338, 1013-1022.
[Wei 2013] Wei, Y.; Wang, X.; Fu, G.; Yu, L. Testis specific serine/threonine kinase 4 (Tssk4) maintains its kinase activity by phosphorylating itself at Thr-197 (2013), Mol. Biol. Rep., 40, 439-447.
[Fu 2016a] Fu, G.; Wei, Y.; Wang, X.; Yu, L. Phosphorylated testis-specific serine/threonine kinase 4 may phosphorylate Crem at Ser-117 (2016), Biosci. Biotechnol. Biochem., 80, 1088-1094.
[Millon-Fremillon 2013] Millon-Fremillon, A.; Brunner, M.; Abed, N.; Collomb, E.; Ribba, A.; Block, M.; Albiges-Rizo, C.; Bouvard, D. Calcium and calmodulin-dependent serine/threonine protein kinase type II (CaMKII)-mediated intramolecular opening of integrin cytoplasmic domain-associated protein-1 (ICAP-1alpha) negatively regulates beta1 integrins (2013), J. Biol. Chem., 288, 20248-20260.
[Schael 2013a] Schael, S.; Nuechel, J.; Mueller, S.; Petermann, P.; Kormann, J.; Perez-Otano, I.; Martinez, S.; Paulsson, M.; Plomann, M. Casein kinase 2 phosphorylation of protein kinase C and casein kinase 2 substrate in neurons (PACSIN) 1 protein regulates neuronal spine formation (2013), J. Biol. Chem., 288, 9303-9312.
[Greer 2014a] Greer, Y.; Westlake, C.; Gao, B.; Bharti, K.; Shiba, Y.; Xavier, C.; Pazour, G.; Yang, Y.; Rubin, J. Casein kinase 1delta functions at the centrosome and Golgi to promote ciliogenesis (2014), Mol. Biol. Cell, 25, 1629-1640.
[Fu 2016b] Fu, G.; Wei, Y.; Wang, X.; Yu, L. Phosphorylated testis-specific serine/threonine kinase 4 may phosphorylate Crem at Ser-117 (2016), Biosci. Biotechnol. Biochem., 80, 1088-1094 .
[Schael 2013b] Schael, S.; Nuechel, J.; Mueller, S.; Petermann, P.; Kormann, J.; Perez-Otano, I.; Martinez, S.; Paulsson, M.; Plomann, M. Casein kinase 2 phosphorylation of protein kinase C and casein kinase 2 substrate in neurons (PACSIN) 1 protein regulates neuronal spine formation (2013), J. Biol. Chem., 288, 9303-9312 .
[Greer 2014b] Greer, Y.; Westlake, C.; Gao, B.; Bharti, K.; Shiba, Y.; Xavier, C.; Pazour, G.; Yang, Y.; Rubin, J. Casein kinase 1delta functions at the centrosome and Golgi to promote ciliogenesis (2014), Mol. Biol. Cell, 25, 1629-1640 .
[An 2013b] An, N.; Lin, Y.; Mahajan, S.; Kellner, J.; Wang, Y.; Li, Z.; Kraft, A.; Kang, Y. Pim1 serine/threonine kinase regulates the number and functions of murine hematopoietic stem cells (2013), Stem Cells, 31, 1202-1212 .
[Akizuki 2018] Akizuki, K.; Toyama, T.; Yamashita, M.; Sugiyama, Y.; Ishida, A.; Kameshita, I.; Sueyoshi, N. Facile preparation of highly active casein kinase 1 using Escherichia coli constitutively expressing lambda phosphatase (2018), Anal. Biochem., 549, 99-106 .
[Lv 2020] Lv, Y.; Chen, J.; Hu, J.; Qian, Y.; Kong, Y.; Fu, L. Nonmuscle myosin heavy chain IIA-mediated exosome release via regulation of the Rho-associated kinase 1/myosin light chains/actin pathway (2020), Front. Pharmacol., 11, 598592 .
[Kearney 2019] Kearney, A.; Cooke, K.; Norris, D.; Zadoorian, A.; Krycer, J.; Fazakerley, D.; Burchfield, J.; James, D. Serine 474 phosphorylation is essential for maximal Akt2 kinase activity in adipocytes (2019), J. Biol. Chem., 294, 16729-16739 .
[Eng 2017] Eng, G.; Ediso, E.; Virshup, D. Site-specific phosphorylation of casein kinase 1 delta (CK1delta) regulates its activity towards the circadian regulator PER2 (2017), PLoS ONE, 12, e0177834 .